Coenzyme A biosynthesis in Methylococcus capsulatus (strain ATCC 33009 / NCIMB 11132 / Bath)

Class: Cofactor biosynthesis

Sub-pathway: CoA from (R)-pantothenate
Step 1 of 5: Type III pantothenate kinase, gene coaX (MCA1780), UniProt Q607I0, EC 2.7.1.33
  (R)-pantothenate + ATP = (R)-4'-phosphopantothenate + ADP + H(+) [RHEA:16373]
  Cofactors: NH4(+), K(+)
  Location: Cytoplasm
  Evidence for the pathway: by sequence model
Step 4 of 5: Phosphopantetheine adenylyltransferase, gene coaD (MCA0066), UniProt Q60CN9, EC 2.7.7.3
  (R)-4'-phosphopantetheine + ATP + H(+) = 3'-dephospho-CoA + diphosphate [RHEA:19801]
  Cofactors: Mg(2+)
  Location: Cytoplasm
  Evidence for the pathway: by sequence model
Step 5 of 5: Dephospho-CoA kinase, gene coaE (MCA2093), UniProt Q606C5, EC 2.7.1.24
  3'-dephospho-CoA + ATP = ADP + CoA + H(+) [RHEA:18245]
  Location: Cytoplasm
  Function: Catalyzes the phosphorylation of the 3'-hydroxyl group of dephosphocoenzyme A to form coenzyme A.
  Evidence for the pathway: by sequence model
